Causal activity model. Organism: Mus musculus.

1. activity of Fads3 [PMID 28838557]
   is causally upstream of or within unsaturated fatty acid biosynthetic process [PMID 28838557]

2. activity of Fads3 [PMID 28838557]
   is causally upstream of or within gene expression [PMID 28838557]

Gene products: Fads3

Model: Fads3 mouse PMID:28838557